NOTCH2NLA: pathway-derived functional interactions
Reactome functional interaction network. Organism: Homo sapiens.

NOTCH2NLA is functionally linked, without direction, to [same complex, shared input] ELANE.